TAS2R30: pathway-derived functional interactions
Reactome functional interaction network. Organism: Homo sapiens.

TAS2R30 is functionally linked, without direction, to [same complex, shared input] GNAI1, GNAI2, GNAI3, GNAT3, GNB1, GNG2.
TAS2R30 is functionally linked, without direction, to [same complex] GNB3, GNG13.
TAS2R30 is inhibited by (-) [inhibition] GPSM1, GPSM3.